Organism: Bos taurus
Type: enzyme
General function: Inorganic ion transport and metabolism

## Associated metabolites
Sodium

Protein: Sodium/hydrogen exchanger (gene SLC9A9, UniProt Q0VD46, BMDBP02272)